MNXR110617: reaction in the MetaNetX namespace

Reaction: 4-hydroxybenzoate (MNXM164) + 2,4'-dihydroxyacetophenone (MNXM734501) = 2,3-Bis(4-hydroxyphenyl)-1,2-propanediol (MNXM6665)
Not balanced or not checked.
Compounds:
- 4-hydroxybenzoate (MNXM164; chebi:17879), C7H5O3, charge -1, SMILES O=C([O-])C1=CC=C(O)C=C1
- 2,4'-dihydroxyacetophenone (MNXM734501; chebi:35164), C8H8O3, charge 0, SMILES O=C(CO)C1=CC=C(O)C=C1
- 2,3-Bis(4-hydroxyphenyl)-1,2-propanediol (MNXM6665; keggC:C13634), C15H16O4, charge 0, SMILES OCC(O)(CC1=CC=C(O)C=C1)C1=CC=C(O)C=C1
EC numbers: 1.13.-.-

The same reaction in each source database:
- KEGG R06889: 2,3-Bis(4-hydroxyphenyl)-1,2-propanediol <=> 4-Hydroxyphenacyl alcohol + 4-Hydroxybenzoate
- ModelSEED rxn39779: 2,3-Bis(4-hydroxyphenyl)-1,2-propanediol = 4-Hydroxybenzoate + 4-Hydroxyphenacyl alcohol
